RALY (Homo sapiens): relations recorded in PhosphoSitePlus

RALY has its phosphorylation controlled by CDK2 [PMID 16674116, 17081983, 17446864, 17494752, 17924679, 18212344 and 60 more]; CHEK1 [PMID 21851590, 23312004].